Organism: Burkholderia lata (strain ATCC 17760 / DSM 23089 / LMG 22485 / NCIMB 9086 / R18194 / 383)

Member: 3-demethoxyubiquinol 3-hydroxylase, gene coq7 (Bcep18194_A3635), UniProt Q39JY0, EC 1.14.99.60
  a 5-methoxy-2-methyl-3-(all-trans-polyprenyl)benzene-1,4-diol + AH2 + O2 = a 3-demethylubiquinol + A + H2O [RHEA:50908]
  Cofactors: Fe cation
  Location: Cell membrane; Peripheral membrane protein
  Function: Catalyzes the hydroxylation of 2-nonaprenyl-3-methyl-6-methoxy-1,4-benzoquinol during ubiquinone biosynthesis.
  Evidence for the pathway: by sequence model
Member: 4-hydroxybenzoate octaprenyltransferase, gene ubiA (Bcep18194_A3815), UniProt Q39JF0, EC 2.5.1.39
  all-trans-octaprenyl diphosphate + 4-hydroxybenzoate = 4-hydroxy-3-(all-trans-octaprenyl)benzoate + diphosphate [RHEA:27782]
  Cofactors: Mg(2+)
  Location: Cell inner membrane; Multi-pass membrane protein
  Evidence for the pathway: by sequence model
Member: Probable chorismate pyruvate-lyase, gene ubiC (Bcep18194_A5685), UniProt Q39E37, EC 4.1.3.40
  chorismate = 4-hydroxybenzoate + pyruvate [RHEA:16505]
  Location: Cytoplasm
  Evidence for the pathway: by sequence model
Member: 3-octaprenyl-4-hydroxybenzoate carboxy-lyase, gene ubiD (Bcep18194_A4053), UniProt Q39IR6, EC 4.1.1.98
  a 4-hydroxy-3-(all-trans-polyprenyl)benzoate + H(+) = a 2-(all-trans-polyprenyl)phenol + CO2 [RHEA:41680]
  Cofactors: prenylated FMN, Mn(2+)
  Location: Cell membrane; Peripheral membrane protein
  Evidence for the pathway: by sequence model
Member: Ubiquinone/menaquinone biosynthesis C-methyltransferase UbiE, gene ubiE (Bcep18194_A6059), UniProt Q39D13, EC 2.1.1.163, 2.1.1.201
  a 2-demethylmenaquinol + S-adenosyl-L-methionine = a menaquinol + S-adenosyl-L-homocysteine + H(+) [RHEA:42640]
  a 2-methoxy-6-(all-trans-polyprenyl)benzene-1,4-diol + S-adenosyl-L-methionine = a 5-methoxy-2-methyl-3-(all-trans-polyprenyl)benzene-1,4-diol + S-adenosyl-L-homocysteine + H(+) [RHEA:28286]
  Evidence for the pathway: by sequence model
Member: Ubiquinone biosynthesis O-methyltransferase, gene ubiG (Bcep18194_A4151), UniProt Q39IG8, EC 2.1.1.222, 2.1.1.64
  a 3-demethylubiquinol + S-adenosyl-L-methionine = a ubiquinol + S-adenosyl-L-homocysteine + H(+) [RHEA:44380]
  a 3-(all-trans-polyprenyl)benzene-1,2-diol + S-adenosyl-L-methionine = a 2-methoxy-6-(all-trans-polyprenyl)phenol + S-adenosyl-L-homocysteine + H(+) [RHEA:31411]
  Evidence for the pathway: by sequence model

Pathway: ubiquinone biosynthesis (cofactor biosynthesis) in Burkholderia lata (strain ATCC 17760 / DSM 23089 / LMG 22485 / NCIMB 9086 / R18194 / 383).
